Organism: Arabidopsis thaliana
Source: AraCyc PMN 17

Steps:
1. an octanoyl-[acp] + a [lipoyl-carrier protein]-L-lysine => a [lipoyl-carrier protein] N6-octanoyl-L-lysine + a soluble [acyl-carrier protein] + H+ (EC 2.3.1.181)
   enzyme: lipoyl(octanoyl) transferase, encoded by AT1G04640, AT4G31050, AT1G47578
2. 2 S-adenosyl-L-methionine + a [lipoyl-carrier protein] N6-octanoyl-L-lysine + an [Fe-S] cluster scaffold protein carrying a [4Fe-4S]+2 cluster + 6 H+ + 2 reduced ferredoxin [iron-sulfur] cluster => a [lipoyl-carrier protein] N6-[(R)-dihydrolipoyl]-L-lysine + 2 5'-deoxyadenosine + 2 L-methionine + an [Fe-S] cluster scaffold protein + 2 S2- + 4 Fe2+ + 2 oxidized ferredoxin [iron-sulfur] cluster (EC 2.8.1.8)
   enzyme: lipoyl synthase, encoded by AT5G08415
   enzyme: lipoic acid synthase, encoded by AT2G20860

Genes (6): LIP2, AT4G31050, AT1G47578, AT5G08415, LIP1, FdC1

Pathway name: lipoate biosynthesis and incorporation I

Identifier: PWY0-501
Pathway class: Lipoate Biosynthesis
References: PMID 12062419, 1988450, 10671542

Summary:
In Arabidopsis, elements of the pathway for lipoate biosynthesis appear to be present in both chloroplasts and mitochondria [PMID 12062419]. Lipoate synthase is found in both of these organelles [PMID 9808738, 12062419]. There is also evidence that octanoyl-ACP is produced in spinach [PMID 1988450] and pea [PMID 10671542].
